Pyrimidine-Bases (cpd28002) in ModelSEED biochemistry

formula R, charge 0; SMILES *

Synonyms: a pyrimidine base; pyrimidine base

MetaCyc Pyrimidine-Bases

Formed in:
- Phosphate + Pyrimidine-Nucleosides <=> Ribose 1-phosphate + Pyrimidine-Bases (rxn20642, EC 2.4.2.2)
- H2O + Pyrimidine-Nucleosides <=> Pyrimidine-Bases + RIBOSE (rxn20786, EC 3.2.2.8)
- H2O + H+ + Pyrimidine-Nucleosides <=> D-Ribose + Pyrimidine-Bases (rxn41300, EC 3.2.2.8)
- H2O + Pyrimidine-ribonucleotides <=> ribose-5-phosphate + Pyrimidine-Bases (rxn44827, EC 3.2.2.10)